Curated chemical-gene interactions, Comparative Toxicogenomics Database (part 3 of 3)
Organism: Danio rerio

- [the compound co-treated with Benzo(a)pyrene] results in increased expression of RORAB mRNA (PMID 35412187)
- [the compound co-treated with Benzo(a)pyrene] results in increased expression of RORCA mRNA (PMID 35412187)
- [the compound co-treated with Benzo(a)pyrene] results in increased expression of RRM2B mRNA (PMID 35412187)
- [the compound co-treated with Benzo(a)pyrene] results in increased expression of RTN2B mRNA (PMID 35412187)
- [the compound co-treated with Benzo(a)pyrene] results in decreased expression of RUNX3 mRNA (PMID 35412187)
- [the compound co-treated with Benzo(a)pyrene] results in increased expression of RX1 mRNA (PMID 35412187)
- [the compound co-treated with Benzo(a)pyrene] results in increased expression of S100T mRNA (PMID 35412187)
- [the compound co-treated with Benzo(a)pyrene] results in increased expression of SAGB mRNA (PMID 35412187)
- [the compound co-treated with Benzo(a)pyrene] results in increased expression of SAMSN1A mRNA (PMID 35412187)
- [the compound co-treated with Benzo(a)pyrene] results in increased expression of SDHA mRNA (PMID 35412187)
- [the compound co-treated with Benzo(a)pyrene] results in increased expression of SDHAF2 mRNA (PMID 35412187)
- [the compound co-treated with Benzo(a)pyrene] results in increased expression of SDHAF3 mRNA (PMID 35412187)
- [the compound co-treated with Benzo(a)pyrene] results in increased expression of SDHB mRNA (PMID 35412187)
- [the compound co-treated with Benzo(a)pyrene] results in decreased expression of SDHC mRNA (PMID 35412187)
- [the compound co-treated with Benzo(a)pyrene] results in increased expression of SELENBP1 mRNA (PMID 35412187)
- [the compound co-treated with Benzo(a)pyrene] results in increased expression of SELENOJ mRNA (PMID 35412187)
- [the compound co-treated with Benzo(a)pyrene] results in increased expression of SELENOO1 mRNA (PMID 35412187)
- [the compound co-treated with Benzo(a)pyrene] results in increased expression of SELENOW1 mRNA (PMID 35412187)
- [the compound co-treated with Benzo(a)pyrene] results in increased expression of SELENOW2B mRNA (PMID 35412187)
- [the compound co-treated with Benzo(a)pyrene] results in increased expression of SFMBT2 mRNA (PMID 35412187)
- [the compound co-treated with Benzo(a)pyrene] results in decreased expression of SFTPBB mRNA (PMID 35412187)
- [the compound co-treated with Benzo(a)pyrene] results in increased expression of SGK1 mRNA (PMID 35412187)
- the compound promotes the reaction [SHHA protein affects the susceptibility to Piperonyl Butoxide] (PMID 32767777)
- Piperonyl Butoxide promotes the reaction [SHHA protein affects the susceptibility to the compound] (PMID 32767777)
- SHHA protein affects the susceptibility to the compound (PMID 32767777)
- [the compound co-treated with Benzo(a)pyrene] results in decreased expression of SIRT3 mRNA (PMID 35412187)
- [the compound co-treated with Benzo(a)pyrene] results in increased expression of SIX7 mRNA (PMID 35412187)
- [the compound co-treated with Benzo(a)pyrene] results in decreased expression of SLC10A3 mRNA (PMID 35412187)
- [the compound co-treated with Benzo(a)pyrene] results in decreased expression of SLC12A10.2 mRNA (PMID 35412187)
- [the compound co-treated with Benzo(a)pyrene] results in decreased expression of SLC15A1A mRNA (PMID 35412187)
- [the compound co-treated with Benzo(a)pyrene] results in decreased expression of SLC16A10 mRNA (PMID 35412187)
- [the compound co-treated with Benzo(a)pyrene] results in increased expression of SLC1A8B mRNA (PMID 35412187)
- [the compound co-treated with Benzo(a)pyrene] results in increased expression of SLC23A4 mRNA (PMID 35412187)
- [the compound co-treated with Benzo(a)pyrene] results in increased expression of SLC25A10 mRNA (PMID 35412187)
- [the compound co-treated with Benzo(a)pyrene] results in increased expression of SLC25A23B mRNA (PMID 35412187)
- [the compound co-treated with Benzo(a)pyrene] results in increased expression of SLC25A25A mRNA (PMID 35412187)
- [2-methyl-2H-pyrazole-3-carboxylic acid (2-methyl-4-o-tolylazophenyl)amide inhibits the reaction [the compound co-treated with Benzo(a)pyrene]] which results in increased expression of SLC25A28 mRNA (PMID 35412187)
- [Deferoxamine inhibits the reaction [the compound co-treated with Benzo(a)pyrene]] which results in increased expression of SLC25A28 mRNA (PMID 35412187)
- [the compound co-treated with Benzo(a)pyrene] results in increased expression of SLC25A28 mRNA (PMID 35412187)
- [Deferoxamine inhibits the reaction [the compound co-treated with Benzo(a)pyrene]] which results in increased expression of SLC25A37 mRNA (PMID 35412187)
- [the compound co-treated with Benzo(a)pyrene] results in increased expression of SLC25A37 mRNA (PMID 35412187)
- [the compound co-treated with Benzo(a)pyrene] results in decreased expression of SLC25A4 mRNA (PMID 35412187)
- [the compound co-treated with Benzo(a)pyrene] results in increased expression of SLC25A47A mRNA (PMID 35412187)
- [the compound co-treated with Benzo(a)pyrene] results in increased expression of SLC25A48 mRNA (PMID 35412187)
- [the compound co-treated with Benzo(a)pyrene] results in decreased expression of SLC26A6 mRNA (PMID 35412187)
- [the compound co-treated with Benzo(a)pyrene] results in increased expression of SLC27A6 mRNA (PMID 35412187)
- [the compound co-treated with Benzo(a)pyrene] results in decreased expression of SLC30A1A mRNA (PMID 35412187)
- [the compound co-treated with Benzo(a)pyrene] results in decreased expression of SLC34A2A mRNA (PMID 35412187)
- [the compound co-treated with Benzo(a)pyrene] results in increased expression of SLC34A2B mRNA (PMID 35412187)
- [2-methyl-2H-pyrazole-3-carboxylic acid (2-methyl-4-o-tolylazophenyl)amide inhibits the reaction [the compound co-treated with Benzo(a)pyrene]] which results in increased expression of SLC40A1 mRNA (PMID 35412187)
- [Deferoxamine inhibits the reaction [the compound co-treated with Benzo(a)pyrene]] which results in increased expression of SLC40A1 mRNA (PMID 35412187)
- [the compound co-treated with Benzo(a)pyrene] results in increased expression of SLC40A1 mRNA (PMID 35412187)
- [the compound co-treated with Benzo(a)pyrene] results in decreased expression of SLC43A3B mRNA (PMID 35412187)
- [the compound co-treated with Benzo(a)pyrene] results in decreased expression of SLC4A1B mRNA (PMID 35412187)
- [the compound co-treated with Benzo(a)pyrene] results in decreased expression of SLC6A19A.1 mRNA (PMID 35412187)
- [the compound co-treated with Benzo(a)pyrene] results in decreased expression of SLC7A7 mRNA (PMID 35412187)
- [the compound co-treated with Benzo(a)pyrene] results in decreased expression of SLCO2B1 mRNA (PMID 35412187)
- [the compound co-treated with Benzo(a)pyrene] results in increased expression of SMTNB mRNA (PMID 35412187)
- [the compound co-treated with Benzo(a)pyrene] results in decreased expression of SMU1B mRNA (PMID 35412187)
- [the compound co-treated with Benzo(a)pyrene] results in increased expression of SOD2 mRNA (PMID 35412187)
- [the compound co-treated with Benzo(a)pyrene] results in increased expression of SOD3B mRNA (PMID 35412187)
- [the compound co-treated with Benzo(a)pyrene] results in increased expression of SOUL5 mRNA (PMID 35412187)
- [the compound co-treated with Benzo(a)pyrene] results in decreased expression of SOX9B mRNA (PMID 35412187)
- [the compound co-treated with Benzo(a)pyrene] results in increased expression of SPACA4L mRNA (PMID 35412187)
- [the compound co-treated with Benzo(a)pyrene] results in increased expression of SPHKAP mRNA (PMID 35412187)
- [the compound co-treated with Benzo(a)pyrene] results in decreased expression of SPI1A mRNA (PMID 35412187)
- [the compound co-treated with Benzo(a)pyrene] results in decreased expression of SPI1B mRNA (PMID 35412187)
- [the compound co-treated with Benzo(a)pyrene] results in increased expression of SQOR mRNA (PMID 35412187)
- [the compound co-treated with Benzo(a)pyrene] results in increased expression of STC2B mRNA (PMID 35412187)
- [the compound co-treated with Benzo(a)pyrene] results in increased expression of STOML3A mRNA (PMID 35412187)
- [the compound co-treated with Benzo(a)pyrene] results in increased expression of SYT13 mRNA (PMID 35412187)
- [the compound co-treated with Benzo(a)pyrene] results in decreased expression of TAPBP.2 mRNA (PMID 35412187)
- [the compound co-treated with Benzo(a)pyrene] results in increased expression of TAX1BP3 mRNA (PMID 35412187)
- Folic Acid inhibits the reaction [the compound results in decreased expression of TBX1 mRNA] (PMID 32369106)
- [the compound co-treated with Benzo(a)pyrene] results in decreased expression of TCIRG1B mRNA (PMID 35412187)
- [the compound co-treated with Benzo(a)pyrene] results in decreased expression of TCP11L2 mRNA (PMID 35412187)
- [the compound co-treated with Benzo(a)pyrene] results in decreased expression of TEC mRNA (PMID 35412187)
- [the compound co-treated with Benzo(a)pyrene] results in increased expression of TEFA mRNA (PMID 35412187)
- [2-methyl-2H-pyrazole-3-carboxylic acid (2-methyl-4-o-tolylazophenyl)amide inhibits the reaction [the compound co-treated with Benzo(a)pyrene]] which results in decreased expression of TFA mRNA (PMID 35412187)
- [Deferoxamine inhibits the reaction [the compound co-treated with Benzo(a)pyrene]] which results in decreased expression of TFA mRNA (PMID 35412187)
- [Dietary Fats co-treated with the compound co-treated with Diethylhexyl Phthalate] affects the expression of TFA mRNA (PMID 33022287)
- [the compound co-treated with Benzo(a)pyrene] results in decreased expression of TFA mRNA (PMID 35412187)
- [the compound co-treated with Benzo(a)pyrene] results in increased expression of TLCD2 mRNA (PMID 35412187)
- [the compound co-treated with Benzo(a)pyrene] results in increased expression of TMEM106BA mRNA (PMID 35412187)
- [the compound co-treated with Benzo(a)pyrene] results in increased expression of TRIM108 mRNA (PMID 35412187)
- [the compound co-treated with Benzo(a)pyrene] results in decreased expression of TRPV1 mRNA (PMID 35412187)
- [the compound co-treated with Benzo(a)pyrene] results in increased expression of TSPAN34A mRNA (PMID 35412187)
- [the compound co-treated with Benzo(a)pyrene] results in increased expression of TSPAN3B mRNA (PMID 35412187)
- [Deferoxamine inhibits the reaction [the compound co-treated with Benzo(a)pyrene]] which results in increased expression of TSPO mRNA (PMID 35412187)
- [the compound co-treated with Benzo(a)pyrene] results in increased expression of TSPO mRNA (PMID 35412187)
- Folic Acid inhibits the reaction [the compound results in decreased expression of TTN.2 mRNA] (PMID 32369106)
- [the compound co-treated with Benzo(a)pyrene] results in increased expression of TTPA mRNA (PMID 35412187)
- [the compound co-treated with Benzo(a)pyrene] results in increased expression of TXN mRNA (PMID 35412187)
- [the compound co-treated with Benzo(a)pyrene] results in decreased expression of UBA7 mRNA (PMID 35412187)
- [the compound co-treated with Benzo(a)pyrene] results in decreased expression of UBTD1A mRNA (PMID 35412187)
- [the compound co-treated with Benzo(a)pyrene] results in increased expression of UCP3 mRNA (PMID 35412187)
- [the compound co-treated with Benzo(a)pyrene] results in increased expression of UGT1A1 mRNA (PMID 35412187)
- [the compound co-treated with Benzo(a)pyrene] results in increased expression of UGT1B1 mRNA (PMID 35412187)
- [the compound co-treated with Benzo(a)pyrene] results in increased expression of UGT5A1 mRNA (PMID 35412187)
- [the compound co-treated with Benzo(a)pyrene] results in increased expression of UQCC1 mRNA (PMID 35412187)
- [Deferoxamine inhibits the reaction [the compound co-treated with Benzo(a)pyrene]] which results in increased expression of UQCC3 mRNA (PMID 35412187)
- [the compound co-treated with Benzo(a)pyrene] results in increased expression of UQCC3 mRNA (PMID 35412187)
- [the compound co-treated with Benzo(a)pyrene] results in decreased expression of VSIR mRNA (PMID 35412187)
- [the compound co-treated with Benzo(a)pyrene] results in decreased expression of WASB mRNA (PMID 35412187)
- [the compound co-treated with Benzo(a)pyrene] results in decreased expression of WDR55 mRNA (PMID 35412187)
- [the compound co-treated with Benzo(a)pyrene] results in increased expression of WDR76 mRNA (PMID 35412187)
- [the compound co-treated with Benzo(a)pyrene] results in increased expression of XPC mRNA (PMID 35412187)
- [the compound co-treated with Benzo(a)pyrene] results in increased expression of YPEL3 mRNA (PMID 35412187)
- [the compound co-treated with Benzo(a)pyrene] results in decreased expression of ZNF106B mRNA (PMID 35412187)
- [the compound co-treated with Benzo(a)pyrene] results in decreased expression of ZNF185 mRNA (PMID 35412187)

Effects on cell and tissue processes:
- the compound results in increased AMP metabolic process (PMID 25883026)
- the compound results in increased apoptotic process, in Embryo, Nonmammalian (PMID 32369106)
- Folic Acid inhibits the reaction [the compound results in increased apoptotic process], in Embryo, Nonmammalian (PMID 32369106)
- [the compound affects response to sodium arsenite] which affects arsenite transport, in Embryo, Nonmammalian, Liver (PMID 29361514)
- brassinolide inhibits the reaction [the compound affects behavioral defense response], in Embryo, Nonmammalian (PMID 32668205)
- the compound affects behavioral defense response, in Embryo, Nonmammalian (PMID 32668205)
- the compound affects brain development, in Embryo, Nonmammalian (PMID 32369106)
- the compound affects brain development, in Embryo, Nonmammalian, Brain (PMID 31690747)
- [the compound co-treated with arachidonyl-2-chloroethylamide] affects brain development, in Embryo, Nonmammalian, Brain (PMID 30648819)
- the compound promotes the reaction [3-(2-hydroxy-4-(1,1-dimethylheptyl)phenyl)-4-(3-hydroxypropyl)cyclohexanol affects brain development], in Embryo, Nonmammalian, Brain (PMID 31690747)
- Folic Acid inhibits the reaction [the compound affects brain development], in Embryo, Nonmammalian (PMID 32369106)
- SHH protein inhibits the reaction [the compound promotes the reaction [3-(2-hydroxy-4-(1,1-dimethylheptyl)phenyl)-4-(3-hydroxypropyl)cyclohexanol affects brain development]], in Embryo, Nonmammalian, Brain (PMID 31690747)
- the compound affects cranial skeletal system development, in Embryo, Nonmammalian, Cartilage (PMID 32369106)
- Folic Acid inhibits the reaction [the compound affects cranial skeletal system development], in Embryo, Nonmammalian, Cartilage (PMID 32369106)
- brassinolide inhibits the reaction [the compound affects embryo development], in Embryo, Nonmammalian (PMID 32668205)
- brassinolide inhibits the reaction [the compound affects embryo development], in Embryo, Nonmammalian, Egg Yolk (PMID 32668205)
- the compound affects embryo development, in Embryo, Nonmammalian (PMID 32369106)
- the compound affects embryo development, in Embryo, Nonmammalian, Egg Yolk (PMID 32668205)
- the compound affects embryo development, in Embryo, Nonmammalian, Head (PMID 32767777)
- the compound affects embryo development, in Embryo, Nonmammalian, Face (PMID 32767777)
- the compound affects embryo development, in Embryo, Nonmammalian, Brain (PMID 31690747)
- the compound affects embryo development, in Embryo, Nonmammalian, Eye (PMID 31690747)
- the compound promotes the reaction [3-(2-hydroxy-4-(1,1-dimethylheptyl)phenyl)-4-(3-hydroxypropyl)cyclohexanol affects embryo development], in Embryo, Nonmammalian, Eye (PMID 31690747)
- the compound promotes the reaction [3-(2-hydroxy-4-(1,1-dimethylheptyl)phenyl)-4-(3-hydroxypropyl)cyclohexanol affects embryo development], in Embryo, Nonmammalian, Brain (PMID 31690747)
- the compound promotes the reaction [SHHA protein affects the reaction [Piperonyl Butoxide affects embryo development]], in Embryo, Nonmammalian, Head (PMID 32767777)
- the compound promotes the reaction [[SHHA protein affects the susceptibility to Piperonyl Butoxide] which affects embryo development], in Embryo, Nonmammalian, Head (PMID 32767777)
- Folic Acid inhibits the reaction [the compound affects embryo development], in Embryo, Nonmammalian (PMID 32369106)
- Piperonyl Butoxide promotes the reaction [SHHA protein affects the reaction [the compound affects embryo development]], in Embryo, Nonmammalian, Head (PMID 32767777)
- Piperonyl Butoxide promotes the reaction [[SHHA protein affects the susceptibility to the compound] which affects embryo development], in Embryo, Nonmammalian, Head (PMID 32767777)
- Rimonabant inhibits the reaction [the compound promotes the reaction [3-(2-hydroxy-4-(1,1-dimethylheptyl)phenyl)-4-(3-hydroxypropyl)cyclohexanol affects embryo development]], in Embryo, Nonmammalian, Eye (PMID 31690747)
- SHHA protein affects the reaction [the compound affects embryo development], in Embryo, Nonmammalian, Head (PMID 32767777)
- [SHHA protein affects the susceptibility to the compound] which affects embryo development, in Embryo, Nonmammalian, Head (PMID 32767777)
- SHH protein inhibits the reaction [the compound promotes the reaction [3-(2-hydroxy-4-(1,1-dimethylheptyl)phenyl)-4-(3-hydroxypropyl)cyclohexanol affects embryo development]], in Embryo, Nonmammalian, Eye (PMID 31690747)
- SHH protein inhibits the reaction [the compound promotes the reaction [3-(2-hydroxy-4-(1,1-dimethylheptyl)phenyl)-4-(3-hydroxypropyl)cyclohexanol affects embryo development]], in Embryo, Nonmammalian, Brain (PMID 31690747)
- [the compound co-treated with arachidonyl-2-chloroethylamide] results in increased exploration behavior (PMID 32472575)
- [the compound co-treated with SHH protein] affects exploration behavior (PMID 32472575)
- the compound results in increased exploration behavior (PMID 32472575)
- FGF8 mRNA affects the reaction [[the compound co-treated with SHH protein] affects exploration behavior] (PMID 32472575)
- FGF8 mRNA inhibits the reaction [[the compound co-treated with arachidonyl-2-chloroethylamide] results in increased exploration behavior] (PMID 32472575)
- FGF8 mRNA inhibits the reaction [the compound results in increased exploration behavior] (PMID 32472575)
- brassinolide inhibits the reaction [the compound affects eye development], in Embryo, Nonmammalian, Eye (PMID 32668205)
- the compound affects eye development, in Embryo, Nonmammalian, Eye (PMID 31690747, 32668205)
- [the compound co-treated with arachidonyl-2-chloroethylamide] affects eye development, in Embryo, Nonmammalian, Eye (PMID 30648819)
- [the compound co-treated with arachidonyl-2-chloroethylamide] results in decreased eye development, in Embryo, Nonmammalian, Eye (PMID 32472575)
- [the compound co-treated with JZL195] affects eye development, in Embryo, Nonmammalian, Eye (PMID 30648819)
- [the compound co-treated with SHH protein] affects eye development, in Embryo, Nonmammalian, Eye (PMID 32472575)
- the compound promotes the reaction [3-(2-hydroxy-4-(1,1-dimethylheptyl)phenyl)-4-(3-hydroxypropyl)cyclohexanol affects eye development], in Embryo, Nonmammalian, Eye (PMID 31690747)
- FGF8 mRNA inhibits the reaction [[the compound co-treated with arachidonyl-2-chloroethylamide] results in decreased eye development], in Embryo, Nonmammalian, Eye (PMID 32472575)
- FGF8 mRNA inhibits the reaction [[the compound co-treated with SHH protein] affects eye development], in Embryo, Nonmammalian, Eye (PMID 32472575)
- Rimonabant inhibits the reaction [the compound promotes the reaction [3-(2-hydroxy-4-(1,1-dimethylheptyl)phenyl)-4-(3-hydroxypropyl)cyclohexanol affects eye development]], in Embryo, Nonmammalian, Eye (PMID 31690747)
- SHH protein inhibits the reaction [the compound promotes the reaction [3-(2-hydroxy-4-(1,1-dimethylheptyl)phenyl)-4-(3-hydroxypropyl)cyclohexanol affects eye development]], in Embryo, Nonmammalian, Eye (PMID 31690747)
- the compound results in decreased glutamate binding, in Embryo, Nonmammalian, Brain, Cell Membrane (PMID 32173352)
- brassinolide inhibits the reaction [[the compound affects glutathione metabolic process] which results in increased abundance of Glutathione Disulfide], in Embryo, Nonmammalian (PMID 32668205)
- the compound affects glutathione metabolic process, in Embryo, Nonmammalian (PMID 32668205)
- [the compound affects glutathione metabolic process] which results in increased abundance of Glutathione Disulfide, in Embryo, Nonmammalian (PMID 32668205)
- the compound affects head development, in Embryo, Nonmammalian, Head (PMID 32979392)
- the compound affects hemoglobin biosynthetic process, in Embryo, Nonmammalian, Erythrocytes (PMID 32369106)
- Folic Acid inhibits the reaction [the compound affects hemoglobin biosynthetic process], in Embryo, Nonmammalian, Erythrocytes (PMID 32369106)
- Ceftriaxone inhibits the reaction [the compound results in decreased L-glutamate import], in Embryo, Nonmammalian, Brain (PMID 32173352)
- the compound affects L-glutamate import, in Brain (PMID 34728274)
- [the compound affects L-glutamate import] which results in decreased uptake of Glutamic Acid, in Brain (PMID 34728274)
- the compound results in decreased L-glutamate import, in Embryo, Nonmammalian, Brain (PMID 32173352)
- CNR1 protein affects the reaction [the compound results in increased lipid droplet formation], in Embryo, Nonmammalian, Liver (PMID 26884397)
- [the compound co-treated with sodium arsenite] results in increased lipid droplet formation, in Embryo, Nonmammalian, Liver (PMID 29361514)
- the compound results in increased lipid droplet formation, in Embryo, Nonmammalian, Liver (PMID 26884397)
- the compound affects locomotion (PMID 25883026)
- brassinolide inhibits the reaction [the compound affects locomotion involved in locomotory behavior], in Embryo, Nonmammalian (PMID 32668205)
- the compound affects locomotion involved in locomotory behavior, in Embryo, Nonmammalian (PMID 32668205)
- [AHR2 protein promotes the reaction [the compound co-treated with Benzo(a)pyrene]] which results in increased membrane lipid catabolic process, in Embryo, Nonmammalian (PMID 35412187)
- [the compound co-treated with Benzo(a)pyrene] results in increased membrane lipid catabolic process, in Embryo, Nonmammalian (PMID 35412187)
- [Quercetin inhibits the reaction [the compound co-treated with Benzo(a)pyrene]] which results in increased membrane lipid catabolic process, in Embryo, Nonmammalian (PMID 35412187)
- [Vitamin E inhibits the reaction [the compound co-treated with Benzo(a)pyrene]] which results in increased membrane lipid catabolic process, in Embryo, Nonmammalian (PMID 35412187)
- the compound results in decreased neural crest cell migration, in Embryo, Nonmammalian, Neural Crest, Cells (PMID 35038560)
- MIR34A mRNA affects the reaction [the compound results in decreased neural crest cell migration], in Embryo, Nonmammalian, Neural Crest, Cells (PMID 35038560)
- the compound affects otolith development, in Embryo, Nonmammalian, Ear (PMID 32979392)
- the compound affects pericardium development, in Embryo, Nonmammalian, Pericardium (PMID 32979392)
- the compound results in decreased P-type sodium:potassium-exchanging transporter activity, in Embryo, Nonmammalian, Brain (PMID 32173352)
- the compound affects regulation of heart rate, in Embryo, Nonmammalian (PMID 32369106)
- Folic Acid inhibits the reaction [the compound affects regulation of heart rate], in Embryo, Nonmammalian (PMID 32369106)
- the compound affects response to sodium arsenite, in Embryo, Nonmammalian, Liver (PMID 29361514)
- [the compound affects response to sodium arsenite] which results in decreased expression of AS3MT mRNA, in Embryo, Nonmammalian, Liver (PMID 29361514)
- the compound affects somite development, in Embryo, Nonmammalian, Tail (PMID 32369106)
- Folic Acid inhibits the reaction [the compound affects somite development], in Embryo, Nonmammalian, Tail (PMID 32369106)
- [the compound co-treated with arachidonyl-2-chloroethylamide] affects swimming behavior, in Embryo, Nonmammalian (PMID 30648819)
- Rimonabant inhibits the reaction [[the compound co-treated with arachidonyl-2-chloroethylamide] affects swimming behavior], in Embryo, Nonmammalian (PMID 30648819)
- SHHA protein inhibits the reaction [[the compound co-treated with arachidonyl-2-chloroethylamide] affects swimming behavior], in Embryo, Nonmammalian (PMID 30648819)
- [the compound co-treated with arachidonyl-2-chloroethylamide] affects tissue development, in Embryo, Nonmammalian, Eye (PMID 30648819)
- [the compound co-treated with arachidonyl-2-chloroethylamide] affects tissue development, in Embryo, Nonmammalian, Brain (PMID 30648819)
- [the compound co-treated with JZL195] affects tissue development, in Embryo, Nonmammalian, Eye (PMID 30648819)
- the compound affects vitellogenesis, in Embryo, Nonmammalian (PMID 32979392)

Compound: Ethanol (MeSH D000431)
